Pathway figure: Cordycepin function in chondrogenesis and chondrocyte hypertrophy of MSCs
Paper: Cordycepin inhibits chondrocyte hypertrophy of mesenchymal stem cells through PI3K/Bapx1 and Notch signaling pathway. Zhen Cao, et al. BMB Rep. 2016 Oct 31;49(10):548-553. PMC5227296, Fig. 4
Candidate Homo sapiens genes, from OCR of the figure and alias matching: PIK3R4, BMP3, PIK3CD, PIK3CA, BMP2, GDF5, BMP15, PIK3CB, SMAD2, PIK3R6, PIK3R5, SMAD9, GDF7, BMP6, GDF3, BMP1, GDF6, PIK3CG, NKX3-2, BMP8B, BMP4, BMP5, GDF1, BMP7, HEYL, ID2, NOTCH4, BMP10, BMP8A, NOTCH2, SMAD7, NOTCH1, SMAD5, SMAD6, SMAD1, GDF2, PIK3R3, SMAD3, SMAD4, NOTCH3

Caption: Schematic diagram of cordycepin function in chondrogenesis and chondrocyte hypertrophy of MSCs. Cordycepin promotes chondrogenesis through inhibiting Nrf2 and activating BMP signaling. Besides, cordycepin suppresses chondrocyte hypertrophy through PI3K/Bapx1 pathway and Notch signaling.
